Fatty acid biosynthesis (PW002458)

Organism: Saccharomyces cerevisiae S288C
Source: YMDB

Proteins
Fatty acid synthase subunit beta (FAS1, YKL182W, P07149); Fatty acid synthase subunit alpha (FAS2, YPL231W, P19097); Acetyl-CoA carboxylase, mitochondrial (HFA1, YMR207C, P32874); Acetyl-CoA carboxylase (FAS3, YNR016C, Q00955); 3-oxoacyl-[acyl-carrier-protein] reductase (OAR1, YKL055C, P35731); 3-oxoacyl-[acyl-carrier-protein] synthase homolog (CEM1, YER061C, P39525); Malonyl CoA-acyl carrier protein transacylase, mitochondrial (MCT1, YOR221C, Q12283)

Metabolites
Glyoxylic acid; Coenzyme A; Acetic acid; Palmitic acid; Oleic acid; Biotin; Acetyl-CoA; malonyl-CoA; Caprylic acid; capric acid; lauric acid; myristic acid; palmitoleic acid; stearic acid; cerotic acid; palmitoleate; oleate; Octanoic acid; butanoic acid; hexadecanoic acid; decanoic acid; hexanoic acid; Manganese; 3-Hydroxybutyric acid; Malonate; Acetoacetic acid; trans-2-Octenoic acid; 3-Oxohexanoic acid; (R)-3-Hydroxyhexanoic acid; trans-Hex-2-enoic acid; But-2-enoic acid; 3-Oxooctanoic acid; (R)-3-Hydroxyoctanoic acid; 3-Oxodecanoic acid; (R)-3-Hydroxydecanoic acid; trans-Dec-2-enoic acid; 3-Oxododecanoic acid; (R)-3-Hydroxydodecanoic acid; trans-Dodec-2-enoic acid; 3-Oxotetradecanoic acid; (R)-3-Hydroxy-tetradecanoic acid; trans-Tetra-dec-2-enoic acid; 3-Oxohexadecanoic acid; (R)-3-Hydroxy-hexadecanoic acid; Trans-Hexa-dec-2-enoic acid